Sarcoma, Epithelioid
Organism: Homo sapiens
Source: DisGeNet, disease

Members (13):
- CSF2, GSTP1, IFNG, MAML3, MCL1, NF1, PAX3, PIK3CA, PRAME, SMARCA4, SOX2, TNF, TP53